Relations of Homo sapiens GAPDHS in HumanCyc, through Pathway Commons
The pairs below are inferred automatically from reactions and complexes. Any citations are for those, not for the pair itself.

GAPDHS catalyses a step that follows the step catalysed by DERA [PMID 183598, 2793178, 3170585, 7144574, 10714828, 18910716 and 3 more]; TKFC [PMID 183598, 2793178, 3170585, 4688871, 7144574, 10714828 and 8 more]; TKT [PMID 183598, 2793178, 3170585, 7144574, 8419340, 9357955 and 4 more]; TKTL1 [PMID 21269272]; TKTL2 [PMID 10714828, 21269272].
GAPDHS catalyses a step that precedes the step catalysed by PGM2L1 [PMID 183598, 2793178, 3170585, 7144574, 10714828, 17804405 and 4 more]; TALDO1 [PMID 10714828, 11283793, 21269272].